MNXR175987: methanol dehydrogenase (cytochrome c)

Reaction: Aldehydes + 2 a reduced cytochrome cL = Primary-Alcohols + 2 an oxidized cytochrome cL
Not balanced or not checked.
EC numbers: 1.1.2.7 (methanol dehydrogenase (cytochrome c))

The same reaction in each source database:
- ModelSEED rxn21641 (methanol dehydrogenase (cytochrome c); MDH; RXN-11332.c; methanol dehydrogenase; methanol:cytochrome c oxidoreductase): 2 Cytochromes-CL-Ox + Primary-Alcohols = 2 H+ + Aldehydes + 2 Cytochromes-CL-Red
- ModelSEED rxn21642 (methanol dehydrogenase (cytochrome c); MDH; RXN-11332.p; methanol dehydrogenase; methanol:cytochrome c oxidoreductase): 2 Cytochromes-CL-Ox + Primary-Alcohols = 2 H+ + Aldehydes + 2 Cytochromes-CL-Red
